FMN regulon
Desulfuromonas acetoxidans DSM 684, RegPrecise 3

Biological process: Riboflavin biosynthesis
Effector: Flavin mononucleotide
Regulator family: RF00050
Regulog: FMN - Desulfuromonadales
Regulator type: RNA regulatory element
Size: 1 genes in 1 operons
Method: comparative genomics reconstruction; positions are relative to the first gene's start codon

Regulated operons:
Operon Dace_1777
  Element: CCTATTCTCAGGGCG... at -228 (score 124.6)
  Dace_1777: 3,4-dihydroxy-2-butanone 4-phosphate synthase
